Organism: Salinispora arenicola (strain CNS-205)

Sub-pathway: L-histidine from 5-phospho-alpha-D-ribose 1-diphosphate
Step 4 of 9: 1-(5-phosphoribosyl)-5-[(5-phosphoribosylamino)methylideneamino] imidazole-4-carboxamide isomerase, gene hisA (Sare_3416), UniProt A8LX58, EC 5.3.1.16
  1-(5-phospho-beta-D-ribosyl)-5-[(5-phospho-beta-D-ribosylamino)methylideneamino]imidazole-4-carboxamide = 5-[(5-phospho-1-deoxy-D-ribulos-1-ylimino)methylamino]-1-(5-phospho-beta-D-ribosyl)imidazole-4-carboxamide [RHEA:15469]
  Location: Cytoplasm
  Evidence for the pathway: by sequence model
Step 5 of 9: Imidazole glycerol phosphate synthase subunit HisF, gene hisF (Sare_3413), UniProt A8LX55, EC 4.3.2.10
  5-[(5-phospho-1-deoxy-D-ribulos-1-ylimino)methylamino]-1-(5-phospho-beta-D-ribosyl)imidazole-4-carboxamide + L-glutamine = D-erythro-1-(imidazol-4-yl)glycerol 3-phosphate + 5-amino-1-(5-phospho-beta-D-ribosyl)imidazole-4-carboxamide + L-glutamate + H(+) [RHEA:24793]
  Location: Cytoplasm
  Evidence for the pathway: by sequence model
Step 6 of 9: Imidazoleglycerol-phosphate dehydratase, gene hisB (Sare_3420), UniProt A8LX62, EC 4.2.1.19
  D-erythro-1-(imidazol-4-yl)glycerol 3-phosphate = 3-(imidazol-4-yl)-2-oxopropyl phosphate + H2O [RHEA:11040]
  Location: Cytoplasm
  Evidence for the pathway: by sequence model

Pathway: L-histidine biosynthesis (amino-acid biosynthesis) in Salinispora arenicola (strain CNS-205).
